# 12p13.31
Organism: Homo sapiens
Source: CancerGeneCensus, chr band

Members (3):
- CHD4, PTPN6, ZNF384